PdxQ3 - Pseudomonadaceae
Pseudomonadaceae, RegPrecise 3

Biological process: Metabolite transport; Pyridoxine/pyridoxal homeostasis
Regulator family: GntR/MocR
Regulator type: Transcription factor
Genomes: Pseudomonas fluorescens Pf-5 (2 genes); Pseudomonas mendocina ymp (1 genes)
Most common sites: TGTGTATC-(1)-AGAACACT-(6)-TTTGTATC, GCTGTATC-(1)-ATGACAAT-(6)-ATTGTGCT, GTTGTATC-(1)-ATGACAAT-(6)-ATTGTCAT

Regulated gene orthologs, most conserved first:
- PF01810 (Lysine-type exporter protein (LYSE/YGGA)): 1 of 2 genomes (PFL_4111)
- PF00892 (Permease of the drug/metabolite transporter (DMT) superfamily): 1 of 2 genomes (PFL_2405)
